A biochemical reaction

## Equation
Albendazole + [Reduced NADPH---hemoprotein reductase] + Oxygen <=> Hydroxyalbendazole + [Oxidized NADPH---hemoprotein reductase] + H2O

## Compounds
  H2O (C00001, H2O)
  Oxygen (C00007, O2)
  Albendazole (C01779, C12H15N3O2S)
  [Reduced NADPH---hemoprotein reductase] (C03024)
  [Oxidized NADPH---hemoprotein reductase] (C03161)
  Hydroxyalbendazole (C21883, C12H15N3O3S)

## Substrate-product pairs
  Albendazole / Hydroxyalbendazole (RC00797)

This reaction is albendazole,[reduced NADPH---hemoprotein reductase]:oxygen oxidoreductase (hydroxylating).
KEGG reaction R12070

## Enzymes
  albendazole monooxygenase (hydroxylating) (EC 1.14.14.74)

## Cross-references
  RHEA: 56291
